Esco2, establishment of cohesion 1 homolog 2 (S. cerevisiae) (Mus musculus)
============================================================

Lipid-related gene in the LIPID MAPS Proteome Database (LMP003885). Gene ID 71988. UniProt Q8CIB9.

Synonyms: 2410004I17Rik; D030072L07Rik
Alternate names: N-acetyltransferase ESCO2; ECO1 homolog 2
Map Location: 14 D1 14
EC Number: 2.3.1.-
Function: Acetyltransferase required for the establishment of sister chromatid cohesion. Couples the processes of cohesion and DNA replication to ensure that only sister chromatids become paired together. In contrast to the structural cohesins, the deposition and establishment factors are required only during the S phase. Acetylates the cohesin component SMC3 (By similarity). {ECO:0000250}.
Similarity: Belongs to the acetyltransferase family. ECO subfamily. {ECO:0000305}.
Subcellular Location: Nucleus {ECO:0000250}. Chromosome {ECO:0000250}.
Reactome pathways: Cell Cycle; Cell Cycle, Mitotic; Establishment of Sister Chromatid Cohesion; S Phase
GO function: lysine N-acetyltransferase activity, acting on acetyl phosphate as donor (IMP); metal ion binding (IEA)
GO process: cell cycle (IEA); chromosome segregation (IMP); double-strand break repair (IMP); hematopoietic progenitor cell differentiation (IGI); post-translational protein acetylation (IEA); protein localization to chromatin (IMP); regulation of DNA replication (ISS)
GO component: chromatin (ISS); chromocenter (IDA); Golgi apparatus (IEA); nuclear pericentric heterochromatin (IDA); site of double-strand break (IDA); XY body (IDA)
Domains: N-acetyltransferase ESCO, acetyl-transferase domain; N-acetyltransferase ESCO, zinc-finger